Organism: Sorangium cellulosum (strain So ce56) (Polyangium cellulosum (strain So ce56))

Sub-pathway: L-methionine from S-methyl-5-thio-alpha-D-ribose 1-phosphate
Step 1 of 6: Methylthioribose-1-phosphate isomerase, gene mtnA (sce1574), UniProt A9FD66, EC 5.3.1.23
  5-(methylsulfanyl)-alpha-D-ribose 1-phosphate = 5-(methylsulfanyl)-D-ribulose 1-phosphate [RHEA:19989]
  Evidence for the pathway: by sequence model
Step 2 of 6: Methylthioribulose-1-phosphate dehydratase, gene mtnB (sce1549), UniProt A9FCX7, EC 4.2.1.109
  5-(methylsulfanyl)-D-ribulose 1-phosphate = 5-methylsulfanyl-2,3-dioxopentyl phosphate + H2O [RHEA:15549]
  Cofactors: Zn(2+)
  Evidence for the pathway: by sequence model
Step 3 of 6: Enolase-phosphatase E1, gene mtnC (sce1551), UniProt A9FCY5, EC 3.1.3.77
  5-methylsulfanyl-2,3-dioxopentyl phosphate + H2O = 1,2-dihydroxy-5-(methylsulfanyl)pent-1-en-3-one + phosphate [RHEA:21700]
  Cofactors: Mg(2+)
  Function: Bifunctional enzyme that catalyzes the enolization of 2,3-diketo-5-methylthiopentyl-1-phosphate (DK-MTP-1-P) into the intermediate 2-hydroxy-3-keto-5-methylthiopentenyl-1-phosphate (HK-MTPenyl-1-P), which is then dephosphorylated to form the acireductone 1,2-dihydroxy-3-keto-5-methylthiopentene (DHK-MTPene).
  Evidence for the pathway: by sequence model
Step 4 of 6: Enolase-phosphatase E1, gene mtnC (sce1551), UniProt A9FCY5, EC 3.1.3.77
  5-methylsulfanyl-2,3-dioxopentyl phosphate + H2O = 1,2-dihydroxy-5-(methylsulfanyl)pent-1-en-3-one + phosphate [RHEA:21700]
  Cofactors: Mg(2+)
  Function: Bifunctional enzyme that catalyzes the enolization of 2,3-diketo-5-methylthiopentyl-1-phosphate (DK-MTP-1-P) into the intermediate 2-hydroxy-3-keto-5-methylthiopentenyl-1-phosphate (HK-MTPenyl-1-P), which is then dephosphorylated to form the acireductone 1,2-dihydroxy-3-keto-5-methylthiopentene (DHK-MTPene).
  Evidence for the pathway: by sequence model
Step 5 of 6: Acireductone dioxygenase, gene mtnD (sce1550), UniProt A9FCY0, EC 1.13.11.54, 1.13.11.53
  1,2-dihydroxy-5-(methylsulfanyl)pent-1-en-3-one + O2 = 3-(methylsulfanyl)propanoate + CO + formate + 2 H(+) [RHEA:14161]
  1,2-dihydroxy-5-(methylsulfanyl)pent-1-en-3-one + O2 = 4-methylsulfanyl-2-oxobutanoate + formate + 2 H(+) [RHEA:24504]
  Cofactors: Fe(2+), Ni(2+)
  Evidence for the pathway: by sequence model

Pathway: L-methionine biosynthesis via salvage pathway (amino-acid biosynthesis) in Sorangium cellulosum (strain So ce56) (Polyangium cellulosum (strain So ce56)).
